catalase II (Catalase HPII, katE, UniProt P21179)

Organism: Escherichia coli K-12
Cofactors: Heme D
EC: 1.11.1.6
Copies in the complex: 4

Reactions catalysed
ferroheme b + Hydrogen peroxide => Heme D
2 Hydrogen peroxide => 2 Water + Oxygen

Function
Involved in catalase activity. Decomposes hydrogen peroxide into water and oxygen; serves to protect cells from the toxic effects of hydrogen peroxide.